# Tephrosin
KEGG compound C10535

Properties
* Formula: C23H22O7
* Exact mass: 410.1366
* Mol weight: 410.42

Classification
* Lipids > PK  Polyketides > PK12 Flavonoids > PK1206 Rotenoid flavonoids
* Phytochemical compounds > Flavonoids > Isoflavonoids > Rotenones

Cross-references
* CAS: 76-80-2
* PubChem: 12718
* ChEBI: 9442
* LIPIDMAPS: LMPK12060047
* KNApSAcK: C00002578
* NIKKAJI: J4.185H
